Azides
Rattus norvegicus, Comparative Toxicogenomics Database, MeSH D001386

Azides affects the localization of protein:
- Aifm1 (PMID 21160028)

Azides results in increased activity of protein:
- Slc2a1 (PMID 10970766)

Interactions in context:
- DNM1L protein promotes the reaction [Azides affects the localization of AIFM1 protein] (PMID 21160028)
- DNM1L protein promotes the reaction [Azides results in increased activity of BAX protein] (PMID 21160028)
- DNM1L protein results in increased susceptibility to Azides (PMID 21160028)
- Calcium deficiency inhibits the reaction [Azides results in increased activity of SLC2A1 protein] (PMID 10970766)
